SNORD114-30 (Homo sapiens): relations recorded in Comparative Toxicogenomics Database

SNORD114-30 is affected by methylisothiazolinone [PMID 31629900].